Enzyme: mannosyl-N-acetyl-alpha-D-glucosaminyl-diphospho-ditrans,octacis-undecaprenol 3-alpha-mannosyltransferase
EC 2.4.1.349
Class: Transferases > Glycosyltransferases > Hexosyltransferases
Systematic name: GDP-alpha-D-mannose:alpha-D-mannosyl-(1->3)-N-acetyl-alpha-D-glucosaminyl-diphospho-ditrans,octacis-undecaprenol 3-alpha-mannosyltransferase (configuration-retaining)
Also called: WbdB

Reaction
  2 GDP-alpha-D-mannose + alpha-D-mannosyl-(1->3)-N-acetyl-alpha-D-glucosaminyl-diphospho-ditrans,octacis-undecaprenol = 2 GDP + alpha-D-mannosyl-(1->3)-alpha-D-mannosyl-(1->3)-alpha-D-mannosyl-(1->3)-N-acetyl-alpha-D-glucosaminyl-diphospho-ditrans,octacis-undecaprenol

Reactions in KEGG
  2 GDP-mannose + alpha-D-Mannosyl-(1->3)-N-acetyl-alpha-D-glucosaminyl-diphospho-ditrans,octacis-undecaprenol <=> 2 GDP + alpha-D-Mannosyl-(1->3)-alpha-D-mannosyl-(1->3)-alpha-D-mannosyl-(1->3)-N-acetyl-alpha-D-glucosaminyl-diphospho-ditrans,octacis-undecaprenol (R11938)

Substrates
  GDP-alpha-D-mannose; alpha-D-mannosyl-(1->3)-N-acetyl-alpha-D-glucosaminyl-diphospho-ditrans,octacis-undecaprenol

Products
  GDP; alpha-D-mannosyl-(1->3)-alpha-D-mannosyl-(1->3)-alpha-D-mannosyl-(1->3)-N-acetyl-alpha-D-glucosaminyl-diphospho-ditrans,octacis-undecaprenol

Comment
  The enzyme is involved in the biosynthesis of the linker region of the polymannose O-polysaccharide in the outer leaflet of the membrane of Escherichia coli serotypes O8, O9 and O9a. It has no activity with N-acetyl-alpha-D-glucosaminyl-diphospho-ditrans,octacis-undecaprenol (cf. EC 2.4.1.348, N-acetyl-alpha-D-glucosaminyl-diphospho-ditrans,octacis-undecaprenol 3-alpha-mannosyltransferase).

Orthologs
  O-antigen biosynthesis alpha-1,3-mannosyltransferase (wbdB, mtfB, K12994)

History
  EC 2.4.1.349 created 2017

References
  Greenfield LK et al. Biosynthesis of the polymannose lipopolysaccharide O-antigens from Escherichia coli serotypes O8 and O9a requires a unique combination of single- and multiple-active site mannosyltransferases. J Biol Chem 287:35078-91 (2012) PMID:22875852
